MNXR99587: Iron-sulfur cluster repair

Reaction: Fe(2+) + [3Fe-4S] damaged iron-sulfur cluster = [4Fe-4S](2+) cluster
Not balanced or not checked.

The same reaction in each source database:
- BiGG FESR (Iron-sulfur cluster repair): [4Fe-4S] iron-sulfur cluster = [3Fe-4S] damaged iron-sulfur cluster + Fe2+ mitochondria
